Data on one enzyme class from the literature (BRENDA)
Reaction: 2'-phospho-cyclic ADP-ribose + nicotinate = nicotinate-adenine dinucleotide phosphate

Reaction and mechanism:
- 2'-phospho-cyclic ADP-ribose + nicotinate = nicotinate-adenine dinucleotide phosphate (reaction 1 b); Rattus norvegicus [Chini 2002]
- NADP+ + nicotinate = nicotinate-adenine dinucleotide phosphate + nicotinamide (overall reaction. The multifunctional enzyme catalyses both the removal of nicotinamide from NADP+, forming 2'-phospho-cyclic ADP-ribose, and the addition of nicotinate to the cyclic product, forming nicotinic acid-adenine dinucleotide phosphate, a calcium messenger that can mobilize intracellular Ca2+ stores and activate Ca2+ influx to regulate a wide range of physiological processes); Rattus norvegicus [Chini 2002]
- NADP+ = 2'-phospho-cyclic ADP-ribose + nicotinamide (reaction 1a); Rattus norvegicus [Chini 2002]

Natural substrates and products:
- NADP+ + nicotinate -> nicotinate-adenine dinucleotide phosphate + nicotinamide (this multifunctional enzyme catalyses both the removal of nicotinamide from NADP+, forming 2'-phospho-cyclic ADP-ribose, and the addition of nicotinate to the cyclic product, forming nicotinic acid-adenine dinucleotide phosphate, a calcium messenger that can mobilize intracellular Ca2+ stores and activate Ca2+ influx to regulate a wide range of physiological processes); Rattus norvegicus [Chini 2002]
- NADP+ + nicotinate -> nicotinate-adenine dinucleotide phosphate + nicotinamide (this multiunctional enzyme catalyses both the removal of nicotinamide from NADP+, forming 2'-phospho-cyclic ADP-ribose, and the addition of nicotinate to the cyclic product, forming nicotinic acid-adenine dinucleotide phosphate, a calcium messenger that can mobilize intracellular Ca2+ stores and activate Ca2+ influx to regulate a wide range of physiological processes); Mus musculus [Chini 2002]

Substrates and products:
- enzyme is more efficient in catalyzing the removal of the nicotinamide moiety than in the base-exchange reaction; Homo sapiens, Aplysia californica, Axinella polypoides [Moreschi 2006]
- enzymes cyclizes NAD to cADPR. In the presence of nicotinic acid, it catalyzes a base exchange reaction resulting in the synthesis of nicotinate-adenine dinucleotide phosphate from NADP+. The switch between these two modes of catalysis is regulated by pH; Homo sapiens, Aplysia californica [Lee 1997]
- in the absence of nicotinic acid or at neutral pH, isoform CD38 converts NADP+ to ADP-ribose 2'-phosphate, which is the hydrolysis product of cyclic ADPribose 2'-phosphate, reaction of EC 3.2.2.6; Aplysia californica [Aarhus 1995]
- the cyclization reaction to form cADPr and cGDPr as well as the base-exchange reaction to form nicotinic acid adenine dinucleotide phosphate are strictly dependent on pH. Although the formation of cyclic GDP-ribose is optimized at pH 6, the synthesis of nicotinic acid adenine dinucleotide phosphate is most pronounced at a pH below 5. Nicotinic acid has virtually no influence on the cyclization reaction, but increases the affinity of NADP at an acidic pH and has the opposite effect at alkaline pH; Oryctolagus cuniculus [Bacher 2004]
- the switch of the catalysis to the exchange reaction requires acidic pH and nicotinic acid. In the absence of nicotinic acid or at neutral pH, the cyclase converts NADP+ to cyclic ADP-ribose 2'-phosphate; Homo sapiens [Aarhus 1995]
- 2'-phospho-cyclic ADP-ribose + nicotinate -> nicotinate-adenine dinucleotide phosphate; Mus musculus, Rattus norvegicus, Homo sapiens, Aplysia californica, Oryctolagus cuniculus [Chini 2002, Lee 1997, Bacher 2004, Aarhus 1995]
- 2'-phospho-cyclic ADP-ribose + nicotinate -> nicotinate-adenine dinucleotide phosphate (product: enzyme shows a higher NAADP+-producing activity at pH 5.0 than at pH 7.4. At pH 5.0 the formation of NAADP+ is even more predominant than cADPRP hydrolysis, reaction of EC 3.2.2.6); Aplysia californica, Axinella polypoides [Moreschi 2006]
- 2'-phospho-cyclic ADP-ribose + nicotinate -> nicotinate-adenine dinucleotide phosphate (product: the synthesis of nicotinate-adenine dinucleotide phosphate from 2'-phospho-cyclic ADP-ribose is as efficient as the hydrolysis of the cyclic nucleotide at pH 5.0, reaction of EC 3.2.2.6, while at pH 7.4 the hydrolase activity is predominant); Homo sapiens [Moreschi 2006]
- NADP+ + nicotinate -> nicotinate-adenine dinucleotide phosphate + nicotinamide (product: nicotinic acid-adenine dinucleotide phosphate i.e. NAADP+); Mus musculus, Rattus norvegicus [Chini 2002]
- NADP+ -> 2'-phospho-cyclic ADP-ribose + nicotinamide; Homo sapiens, Aplysia californica, Axinella polypoides, Oryctolagus cuniculus [Lee 1997, Moreschi 2006, Bacher 2004, Aarhus 1995]
- NGDP+ -> 2'-phospho-cyclic GDP-ribose + nicotinamide; Oryctolagus cuniculus [Bacher 2004]
- NGDP+ -> 2'-phospho-cyclic GDP-ribose + nicotinamide (enzyme cyclizes nicotinamide guanine dinucleotide to produce a fluorescent product, cyclic GDP-ribose, which has a site of cyclization different from cADPR); Homo sapiens, Aplysia californica [Lee 1997]

Inhibitors (-):
- the cyclization reaction is insensitive to free Ca2+ concentration in the range 20 nM100 microM. Mg2+ is not inhibitory; Oryctolagus cuniculus [Bacher 2004]
- Cu2+; Oryctolagus cuniculus [Bacher 2004]
- NAD+; Oryctolagus cuniculus [Bacher 2004]
- NADP+; Oryctolagus cuniculus [Bacher 2004]
- nicotinamide (inhibition of the cyclization reaction and is 30fold more potent at suppressing the base-exchange reaction. Inhibition is not via a competition with the nicotinic acid-binding site); Oryctolagus cuniculus [Bacher 2004]
- Zn2+; Oryctolagus cuniculus [Bacher 2004]

IC50:
- 0.00027 mM for Cu2+ (formation of cGDPr, pH 7.4, temperature not specified in the publication); Oryctolagus cuniculus [Bacher 2004]
- 0.0013 mM for NADP+ (formation of cGDPr, pH 7.4, temperature not specified in the publication); Oryctolagus cuniculus [Bacher 2004]
- 0.0023 mM for Zn2+ (formation of cGDPr, pH 7.4, temperature not specified in the publication); Oryctolagus cuniculus [Bacher 2004]
- 0.0054 mM for NAD+ (formation of cGDPr, pH 7.4, temperature not specified in the publication); Oryctolagus cuniculus [Bacher 2004]
- 0.7 mM for nicotinamide (cyclization reaction, pH 7.4, temperature not specified in the publication); Oryctolagus cuniculus [Bacher 2004]

KM:
- 0.0334 mM for NGDP+ (pH 7.4, temperature not specified in the publication); Oryctolagus cuniculus [Bacher 2004]
- 5 mM for nicotinate (pH 5, 22°C); Homo sapiens, Aplysia californica [Aarhus 1995]

Specific activity:
- 0.00000013 µmol/min/mg (37°C, pH 7.2, microsome from CD38(+/+) wild-type mouse brain); Mus musculus [Chini 2002]
- 0.0000002 µmol/min/mg (37°C, pH 7.2, mitochondria from CD38(+/+) wild-type mouse brain); Mus musculus [Chini 2002]
- 0.0000016 µmol/min/mg (37°C, pH 7.2, plasma membrane from CD38(+/+) wild-type mouse brain); Mus musculus [Chini 2002]
- 0.4 µmol/min/mg (37°C, pH 7.2, nucleus from CD38(+/+) wild-type mouse brain); Mus musculus [Chini 2002]

Function:
- malfunction (generation of CD38(-/-) knockout mice of determine the role of this enzyme); Mus musculus [Chini 2002]
- physiological function (L-thyroxine modifies nephrotoxicity by regulating the apoptotic pathway. Possible role of CD38/ADP-ribosyl cyclase mediated calcium mobilization); Mus musculus [El-Hamoly 2017]
- physiological function (calcium signaling messengers nicotinate-adenine dinucleotide phosphate and 2'-phospho-cyclic ADP-ribose are not produced when lymphokine-activated killer cells prepared from CD38 knock-out mice are treated with interleukin IL-8. Application of 2'-phospho-cyclic ADP-ribose to lymphikine-activated killer cells induces nicotinate-adenine dinucleotide phosphate production, whereas nicotinate-adenine dinucleotide phosphate fails to increase intracellular 2'-phospho-cyclic ADP-ribose levels. IL-8-induced nicotinate-adenine dinucleotide phosphate production is mediated by CD38 activation through the actions of cAMP/Epac/protein kinaseA/Rap1 in lymphokine-activated killer cells and nicotinate-adenine dinucleotide phosphate plays a key role in Ca2+ signaling of IL-8-induced lymphokine-activated killer cell migration.); Mus musculus [Rah 2010]
- physiological function (gene silencing of CD38 does not inhibit NAADP synthesis in intact Jurkat T cells. In vitro, both NAADP formation by base-exchange and degradation to 2-phospho adenosine diphosphoribose are efficiently decreased. Thus in vivo CD38 appears to be a NAADP degrading rather than a NAADP forming enzyme); Homo sapiens [Schmid 2011]
- physiological function (gene silencing of CD38 does not inhibit NAADP synthesis in thymus or spleen obtained from CD38 knock out mice); Mus musculus [Schmid 2011]
- physiological function (the enzyme is involved in synthesis of nicotinic acid-adenine dinucleotide phosphate, a calcium messenger that can mobilize intracellular Ca2+ stores and activate Ca2+ influx to regulate a wide range of physiological processes); Mus musculus, Rattus norvegicus [Chini 2002]

Expression:
- up-regulated (CD38 is intensely increased in cisplatin-treated mice); Mus musculus [El-Hamoly 2017]

Localisation:
- lysosome; Mus musculus [Rah 2010]
- membrane (of heavy sarcoplasmic reticulum); Oryctolagus cuniculus [Bacher 2004]
- microsome (0.13 nM/min*mg); Mus musculus [Chini 2002]
- mitochondrion (0.2 nM/min*mg); Mus musculus [Chini 2002]
- nucleus (0.4 nM/min*mg); Mus musculus [Chini 2002]
- plasma membrane (1.6 nM/min*mg); Mus musculus [Chini 2002]
- sarcoplasmic reticulum (membrane of heavy sarcoplasmic reticulum); Oryctolagus cuniculus [Bacher 2004]

Source tissue:
- very low activity in kidney cortex and skeletal muscles; Rattus norvegicus [Chini 2002]
- brain; Mus musculus, Rattus norvegicus [Chini 2002]
- kidney; Mus musculus [El-Hamoly 2017]
- liver; Rattus norvegicus [Chini 2002]
- lung; Rattus norvegicus [Chini 2002]
- myocardium; Rattus norvegicus [Chini 2002]
- spleen; Rattus norvegicus [Chini 2002]

Variants:
- D147V (mutation has minimal effects on pH-dependence of the enzyme); Homo sapiens [Graeff 2006]
- D155N (mutation eliminates the strong pH dependence of the catalyzed reactions); Homo sapiens [Graeff 2006]
- D155Q (mutation eliminates the strong pH dependence of the catalyzed reactions); Homo sapiens [Graeff 2006]
- D155Q (mutation preserves the strong pH dependence of the catalyzed reactions); Homo sapiens [Graeff 2006]
- E146A (mutation eliminates the strong pH dependence of the catalyzed reactions); Homo sapiens [Graeff 2006]
- E146G (mutation eliminates the strong pH dependence of the catalyzed reactions); Homo sapiens [Graeff 2006]

pH optimum:
- 7.2 (assay at); Mus musculus [Chini 2002]

Temperature optimum:
- 37 °C (assay at); Mus musculus [Chini 2002]

Crystal structure:
- complex of isoform CD38 with substrate NMN shows that the nicotinamide moiety is in close contact with Glu146 at 3.27 A and Asp155 at 2.52 A. Residue Asp147 is situated and directed away from the bound substrate; Homo sapiens [Graeff 2006]
- enzyme is a dimer; Aplysia californica [Lee 1997]

Enzyme: EC 2.4.99.20: 2'-phospho-ADP-ribosyl cyclase/2'-phospho-cyclic-ADP-ribose transferase.
Class: Transferases > Glycosyltransferases > Transferring other glycosyl groups
Synonyms: 2'-phospho-cyclic-ADP-ribose transferase, ADP-ribosyl cyclase 1, ADPRC 1, BST1, CD38, diphosphopyridine nucleosidase
KEGG pathways: Nicotinate and nicotinamide metabolism
Protein:
- Mus musculus, Axinella polypoides [Chini 2002, Moreschi 2006, El-Hamoly 2017]
- skeletal muscle isoform; Oryctolagus cuniculus [Bacher 2004]
- CD38 (P28907); Homo sapiens [Lee 1997, Moreschi 2006, Graeff 2006]
- CD38 (P28907) (bifunctional ADP-ribosyl cyclase/cyclic ADP-ribose hydrolase 1); Homo sapiens [Schmid 2011]
- CD38 (P28907) (bifunctional enzyme that can synthesize cADPR from NAD1 as well as hydrolyze cADPR to ADP-ribose); Homo sapiens [Aarhus 1995]
- Cd38 (P56528); Mus musculus [Rah 2010]
- Cd38 (P56528) (bifunctional ADP-ribosyl cyclase/cyclic ADP-ribose hydrolase 1); Mus musculus [Schmid 2011]
- Cd38 (Q64244); Rattus norvegicus [Chini 2002]
- P29241; Aplysia californica [Lee 1997, Moreschi 2006]
- P29241 (bifunctional enzyme that can synthesize cADPR from NAD1 as well as hydrolyze cADPR to ADP-ribose); Aplysia californica [Aarhus 1995]
Names used:
- 2'-phospho-cyclic-ADP-ribose transferase; Homo sapiens, Aplysia californica [Lee 1997]
- ADP-ribosyl cyclase 1; Homo sapiens, Aplysia californica [Lee 1997]
- ADPRC 1; Homo sapiens [Lee 1997]
- BST1; Mus musculus, Rattus norvegicus [Chini 2002]
- CD38; Mus musculus, Rattus norvegicus, Homo sapiens [Chini 2002, Lee 1997, Schmid 2011, El-Hamoly 2017]
- diphosphopyridine nucleosidase (ambiguous); Mus musculus, Rattus norvegicus [Chini 2002]

References:
[Chini 2002] Chini, E.N.; Chini, C.C.; Kato, I.; Takasawa, S.; Okamoto, H. CD38 is the major enzyme responsible for synthesis of nicotinic acid-adenine dinucleotide phosphate in mammalian tissues (2002), Biochem. J., 362, 125-130.
[Lee 1997] Lee, H.C.; Graeff, R.M.; Walseth, T.F. ADP-ribosyl cyclase and CD38. Multi-functional enzymes in Ca+2 signaling (1997), Adv. Exp. Med. Biol., 419, 411-419.
[Moreschi 2006] Moreschi, I.; Bruzzone, S.; Melone, L.; De Flora, A.; Zocchi, E. NAADP+ synthesis from cADPRP and nicotinic acid by ADP-ribosyl cyclases (2006), Biochem. Biophys. Res. Commun., 345, 573-580.
[Bacher 2004] Bacher, I.; Zidar, A.; Kratzel, M.; Hohenegger, M. Channelling of substrate promiscuity of the skeletal-muscle ADP-ribosyl cyclase isoform (2004), Biochem. J., 381, 147-154.
[Schmid 2011] Schmid, F.; Bruhn, S.; Weber, K.; Mittruecker, H.W.; Guse, A.H. CD38: a NAADP degrading enzyme (2011), FEBS Lett., 585, 3544-3548.
[Aarhus 1995] Aarhus, R.; Graeff, R.M.; Dickey, D.M.; Walseth, T.F.; Lee, H.C. ADP-ribosyl cyclase and CD38 catalyze the synthesis of a calcium-mobilizing metabolite from NADP+ (1995), J. Biol. Chem., 270, 30327-30333.
[Graeff 2006] Graeff, R.; Liu, Q.; Kriksunov, I.A.; Hao, Q.; Lee, H.C. Acidic residues at the active sites of CD38 and ADP-ribosyl cyclase determine nicotinic acid adenine dinucleotide phosphate (NAADP) synthesis and hydrolysis activities (2006), J. Biol. Chem., 281, 28951-28957.
[Rah 2010] Rah, S.Y.; Mushtaq, M.; Nam, T.S.; Kim, S.H.; Kim, U.H. Generation of cyclic ADP-ribose and nicotinic acid adenine dinucleotide phosphate by CD38 for Ca2+ signaling in interleukin-8-treated lymphokine-activated killer cells (2010), J. Biol. Chem., 285, 21877-21887.
[El-Hamoly 2017] El-Hamoly, T.; El-Sharawy, D.; El Refaye, M.; Abd El-Rahman, S. L-Thyroxine modifies nephrotoxicity by regulating the apoptotic pathway The possible role of CD38/ADP-ribosyl cyclase-mediated calcium mobilization (2017), PLoS ONE, 12, e0184157 .